MCL1: innate immunity interactions
Curated in InnateDB. Organism: Homo sapiens.

- IKZF1 physically associates with MCL1 promoter (physical association; IKZF1 DNA, MCL1 DNA). chromatin immunoprecipitation assay, B cell, B-lymphoblastoid cell line, PMID 24522918
- STAT3 physically associates with MCL1 promoter (physical association; MCL1 DNA). chromatin immunoprecipitation assay, glioblastoma cell line, PMID 15805299